MGA: innate immunity interactions
Curated in InnateDB. Organism: Homo sapiens.

RNF2 interacts with MGA (physical association). affinity chromatography technology, PMID 22325352; anti bait coimmunoprecipitation, epithelial cell, prostate gland, PMID 24457600; affinity chromatography technology, PMID 24457600